# acrEF

Organism: Escherichia coli K-12 MG1655
Source: RegulonDB 14.5
Location: 3413864-3418137, forward strand
Promoter sequences: the transcription start is the capital letter

Genes in order:
1. acrE (b3265): multidrug efflux pump membrane fusion lipoprotein AcrE
2. acrF (b3266): multidrug efflux pump RND permease AcrF

Transcription units:
- acrE, acrF, from promoter acrEp (sigma70), start -162 from acrE, sequence ttacgaggttttaattctgcctctttcaacccgcgtcaaaataaaacagtagaatattaaTctttttttgtgtttatgtgc; activated by FNR; repressed by H-NS; ends at a mapped terminator. Strong evidence, PMID 1720861, 15608167, 15686558, 18567659, 17426813.
